AMP salvage 1 (Mouse)
Organism: Mus musculus
Type: Gene Ontology causal activity model
Sourced from: R-HSA-74217

Activities:
1. adenine phosphoribosyltransferase activity, enabled by Aprt [direct assay: PMID 718989]
   occurs in: cytosol [PMID 718989]
   part of: AMP salvage [PMID 718989]

Gene products: Aprt